Reaction: 2'-deoxyinosine (MNXM935) [side 1] = 2'-deoxyinosine (MNXM935) [side 2]
Mass and charge balanced. Transport between compartments.

The same reaction in each source database:
- BiGG: Deoxyinosine [periplasm] = Deoxyinosine [extracellular]
- BiGG: Deoxyinosine [cytosol] = Deoxyinosine [extracellular]
- BiGG: Deoxyinosine [model boundary] = Deoxyinosine [extracellular]
- ModelSEED: Deoxyinosine [inside] = Deoxyinosine [outside]
- ModelSEED: Deoxyinosine [outside] = Deoxyinosine [inside]
- VMH: Deoxyinosine [extracellular] => Deoxyinosine [cytosol]
- VMH: Deoxyinosine [extracellular] => Deoxyinosine [periplasm]

Names: Deoxyinosine transport via diffusion (extracellular to periplasm); Deoxyinosine transport via diffusion; Deoxyinosine exchange; deoxyinosine transport via diffusion (extracellular to periplasm); DINStex; deoxyinosine transport via diffusion; TRANS-RXNAVI-26458.ce.brachyexp.DEOXYINOSINE_DEOXYINOSINE

Source identifiers: BiGG DINStex, BiGG DINt, BiGG EX_din_e, ModelSEED rxn08344, ModelSEED rxn29209, VMH DINt, VMH DINtex
MetaNetX MNXR97466
